# MED21
Organism: Homo sapiens
Identifier: Q13503
Protein name: Mediator of RNA polymerase II transcription subunit 21

Regulation collected from pathway and interaction resources:
- CDK8 (Cyclin-dependent kinase 8) acts on MED21 [HINT, HPRD, PhosphoPoint; PMID 26496610, 29568061, 32707033, 33961781, 35271311, 9710619]
- CDK9 (Cyclin-dependent kinase 9) acts on MED21 [HPRD, PhosphoPoint; PMID 11278802, 9872325]
- Binding partners, no direction known: CDK19 [HINT, SPIKE; PMID 33961781, 35271311, 17145710]; MAGEB4 [HuRI, IntAct; PMID 25416956, 32296183]; MED1 [HINT, IntAct; PMID 24882805, 33961781, 35271311]; MED10 [HINT, SPIKE; PMID 14576168, 15175163, 24882805, 33707221, 33902107, 33958484, 33961781, 35271311, 36201575, 17145710]; MED14 [HINT, SPIKE; PMID 33707221, 33902107, 33958484, 33961781, 35271311, 36201575, 17145710]; MED19 [HINT, SPIKE; PMID 14576168, 15175163, 21729782, 33902107, 33958484, 33961781, 35271311, 36201575, 17145710]; MED26 [HINT, SPIKE; PMID 15175163, 21729782, 24882805, 33958484, 33961781, 35271311, 36201575, 17145710]; MED29 [HINT, SPIKE; PMID 15175163, 15989967, 33961781, 35271311, 17145710]; MED4 [HINT, IntAct; PMID 24882805, 25281560, 33707221, 33902107, 33958484, 33961781, 35271311, 36201575]; MED7 [HINT, IntAct; PMID 24882805, 33707221, 33902107, 33958484, 33961781, 35271311, 36201575]; MED9 [HINT, IntAct, SPIKE; PMID 14638676, 15175163, 24882805, 33707221, 33902107, 33958484, 33961781, 35271311, 36201575, 17145710]; POLR2A [HINT, HPRD; PMID 35271311, 9710619]; SSC5D [HuRI, IntAct; PMID 25416956, 32296183]; THRA [HPRD, Lit-BM-17, SPIKE; PMID 15249124, 10198638, 16189514]; THRB [HPRD, InnateDB; PMID 15249124]

Intercellular roles and location: intracellular